One subsystem of Pseudomonas aeruginosa UCBPP-PA14 (BioModels MODEL2106110001), a genome-scale metabolic model of Pseudomonas aeruginosa UCBPP-PA14: 15 reactions and 17 genes.

1. (S)-3-Hydroxybutanoyl-CoA:NADP+ oxidoreductase, EC 1.1.1.157
   NADP + (S)-3-Hydroxybutyryl-CoA ⇌ NADPH + H+ + Acetoacetyl-CoA  (cytosol)
   Genes: paaH or paaH
   Note: *DDP 06/09/20 updated GPR, previously was wrong gene (PA14_53950) *JAB 12/19/13 from iBsu1103: Bsu2414, Bsu gene mappings are wrong (peg to locus tag is offset somewhere, but gene identifiers and start sequence location seems to match)

2. OCOAT1, EC 2.8.3.5
   Succinyl-CoA + Acetoacetate ⇌ Succinate + Acetoacetyl-CoA  (cytosol)
   Genes: scoA

3. Succinate:(acceptor) oxidoreductase, EC 1.3.5.1, 1.3.99.1
   FAD + Succinate → Fumarate + FADH2  (cytosol)
   Genes: sdhC and sdhD and sdhA and sdhB
   Note: *JAB 06/27/14 - correct cofactors according to Fuhrer and Sauer; *JAB 01/31/14 - switched reaction directionality according to MetaCyc

4. (R)-3-Hydroxybutanoate:NAD+ oxidoreductase, EC 1.1.1.30
   NAD + (R)-3-Hydroxybutanoate ⇌ NADH + H+ + Acetoacetate  (cytosol)
   Genes: bdhA

5. acetoacetyl-CoAsynthetase, EC 6.2.1.16
   ATP + CoA + H+ + Acetoacetate → PPi + AMP + Acetoacetyl-CoA  (cytosol)
   Genes: acsA

6. HMGL, EC 4.1.3.4
   HMG-CoA ⇌ Acetyl-CoA + Acetoacetate  (cytosol)
   Genes: gnyL

7. (R,R)-butanediol dehydrogenase, EC 1.1.1.4
   NAD + BDOH ⇌ NADH + H+ + ACTN  (cytosol)
   Genes: adh

8. 2,3-butanediol dehydrogenase, EC 1.1.1.76
   NAD + (S,S)-2,3-Butanediol ⇌ NADH + H+ + ACTN  (cytosol)
   Genes: adh
   Note: *JAB 02/07/14 - added from iMO1086 for Biolog validation (2,3-butanediol)

9. 2,3-butanediol dehydrogenase
   NAD + (S,S)-2,3-Butanediol ⇌ NADH + H+ + (S)-Acetoin  (cytosol)
   Genes: adh
   Note: *JAB 02/07/14 - added from iMO1086 for Biolog validation (2,3-butanediol)

10. poly(3-hydroxyalkanoic acid) synthase, EC 2.3.1.-
   2 (S)-Hydroxydecanoyl-CoA ⇌ CoA + beta-hydroxydecanoyl-beta-hydroxydecanoyl-S-CoA  (cytosol)
   Genes: phaC1 or phaC2

11. 4-aminobutyrate transaminase, EC 2.6.1.19
   2-Oxoglutarate + GABA ⇌ L-Glutamate + 4-Oxobutanoate  (cytosol)
   Genes: gabT

12. Succinate-semialdehyde dehydrogenase (NADP), EC 1.2.1.16, 1.2.1.79
   H2O + NADP + 4-Oxobutanoate → NADPH + Succinate + 2 H+  (cytosol)
   Genes: gabD
   Note: *JAB 06/30/14 - correct cofactor usage

13. Succinate-semialdehyde dehydrogenase (NAD), EC 1.2.1.16, 1.2.1.24
   H2O + NAD + 4-Oxobutanoate → NADH + Succinate + 2 H+  (cytosol)
   Genes: aruD

14. 3-hydroxyacyl-CoA dehydratase (3-hydroxybutanoyl-CoA), EC 4.2.1.17, 4.2.1.55
   (S)-3-Hydroxybutyryl-CoA ⇌ H2O + Crotonyl-CoA  (cytosol)
   Genes: PA14_41950 or PA14_68530
   Note: *JAB 12/19/13 from iBsu1103: Bsu1716|Bsu2850, Bsu gene mappings are wrong (peg to locus tag is offset somewhere, but gene identifiers and start sequence location seems to match)

15. Acyl-CoA dehydrogenase (butanoyl-CoA), EC 1.3.1.44, 1.3.99.2
   NADH + H+ + Crotonyl-CoA → NAD + Butyryl-CoA  (cytosol)
   Note: LJD 2/6/20 - Flipped reaction direction to match SEED and MetaCyc

Subsystem: Butanoate metabolism